Reaction: 2 a reduced two electron carrier + Isorenieratene = beta-Isorenieratene + 2 Acceptor
Not balanced or not checked.

The same reaction in each source database:
- MetaCyc: beta-isorenieratene + 2 an oxidized electron carrier => isorenieratene + 2 a reduced two electron carrier
- ModelSEED: beta-Isorenieratene + 2 Acceptor = Isorenieratene + 2 Donor-H2

Names: carotenoid phi-ring synthase
EC numbers: 1.3.99.39 (carotenoid phi-ring synthase)
Source identifiers: MetaCyc RXN-19134, ModelSEED rxn42220
MetaNetX MNXR184492
